The Rhomboid Protease (Rhomboid) Family (TC 9.B.104)

Transporter Classification Database family. Class 9: Incompletely Characterized Transport Systems; subclass 9.B: Putative transport proteins. 28 transport systems.

9.B.104.1.1  GlpG rhomboid serine protease (276aas ; 6 TMSs; DUF3582; Structure known) (Vinothkumar, 2011; Wang et al. 2006). The requirements for cleavage have been defined (Akiyama and Maegawa 2007). The catalytic Ser201, is located at the N terminus of TMS 4, approximately 10 Å below the membrane surface. Access to water molecules is provided by a central cavity that opens to the extracellular region and converges on Ser201. One of the two GlpG molecules in the asymmetric unit has an open conformation at the active site, with TMS 5 bent away from the rest of the molecule. Substrate entry to the active site is probably gated by the movement of TMS 5 (Wu et al. 2006). Rhomboid proteases GlpG and Rhom7 are involved in membrane protein quality control by specifically targeting components of respiratory complexes. The metastable transmembrane domains of rhomboid substrates are protected when they are incorporated into a functional complex (Liu et al. 2020).
Example: GlpG of E. coli (P09391) [Bacteria]
Substrates: protein polypeptide chain
Protein: glpG (P09391) - Rhomboid protease GlpG - Escherichia coli (strain K12) - 6 TMS - Cell inner membrane / Multi-pass membrane protein
Structures: 2IC8, 2IRV, 2LEP, 2NRF, 2O7L, 2XOV, 2XOW, 2XTU, 2XTV, 3B44, 3B45, 3TXT, 3UBB, 3ZEB, 3ZMH, 3ZMI, 3ZMJ, 3ZOT, 4H1D, 4HDD, 4NJN, 4NJP, 4qnz, 4qo0, 5F5B, 5F5D, 5F5G, 5F5J, 5F5K, 5MT6, 5MT7, 5MT8, 6PJ4, 6PJ5, 6PJ7, 6PJ8, 6PJ9, 6PJA, 6PJP, 6PJQ, 6PJR, 6PJU
PMIDs: 3045764, 8955387, 9278503, 16397293, 16738553, 17099694, 16216077, 15919996, 16621838, 17493126, 17051161, 17190827, 17277078
Pfam: PF12122, PF01694

9.B.104.1.2  Rhomboid (S54) superfamily protein (RSP)
Example: RSP of Methanosarcina barkeri (Q46G03) [Archaea]
Protein: Q46G03 - Rhomboid protein - Methanosarcina barkeri (strain Fusaro / DSM 804) - 6 TMS
PMIDs: 16980466
Pfam: PF01694

9.B.104.1.3  Putative transporter (223 aas; 6 TMSs). Predicted peptidase S54, rhomboid.
Example: Putative transporter of Clostridium sp.D5 (F0Z2G1) [Bacteria]
Protein: F0Z2G1 - Putative small hydrophobic molecule transporter protein - Clostridium sp. D5 - 6 TMS

9.B.104.1.4  Serine protease, rhomboid (PSS4 peptidase family), of 625 aas and 7 TMSs..
Example: Rhomboid of E. coli [Proteobacteria]
Substrates: serine
Protein: E1PBX5 - Intramembrane serine protease rhomboid family - Escherichia coli OR:K5:H- (strain ABU 83972) - 7 TMS

9.B.104.1.5  Rhomboid protease homologue
Example: Rhomboid homologue of Leptospira interrogans (Q8F2A9) [Spirochaetes]
Protein: Q8F2A9 - Cytoplasmic membrane protein - Leptospira interrogans serogroup Icterohaemorrhagiae serovar Lai (strain 56601) - 5 TMS

9.B.104.1.6  Mitochondrial PARL rhomboid protease of 379 aas. Required for the control of apoptosis during postnatal growth. Essential for proteolytic processing of an antiapoptotic form of OPA1 which prevents the release of mitochondrial cytochrome c in response to intrinsic apoptoptic signals. Impaired in Parkinson Disease (Meissner et al. 2015).
Example: PARL of Homo sapiens [Animals]
Protein: PARL (Q9H300) - Presenilin-associated rhomboid-like protein, mitochondrial - Homo sapiens (Human) - 7 TMS - Nucleus

9.B.104.1.7  Rhomboid protease (peptidase) of 192 aas and 6 TMSs, GlpG. The structure has been solved at 2.2 Å resolution, revealing the relative disposition of the nucleophilic serine to the general base/acid function of the conserved histidine (Lemieux et al. 2007). The active site is inside the membrane, but near the surface, to release the hydrophilic ectodomain of its single TMS substrate. These enzymes may thin the membrane, allowing access of water to the active site. There is a cavity adjacent to the cleavage site containing ordered water molecules, involved in access to the substrate before cleavage (Sanders and Hutchison 2018). Factors that control the force needed to unfold a membrane protein in silico depend on the mode of denaturation (Faruk et al. 2023).
Example: GlpG of Haemophilus influenzae
Substrates: protein polypeptide chain
Protein: glpG (P44783) - Rhomboid protease GlpG - Haemophilus influenzae (strain ATCC 51907 / DSM 11121 / KW20 / Rd) - 6 TMS - Cell inner membrane / Multi-pass membrane protein
Structures: 2nr9, 3ODJ

9.B.104.1.8  Rhomboid family intramembrane serine protease of 268 aas and 6 TM
Example: Rhomboid of Candidatus Methanoperedens nitroreducens
Protein: WP_096204882.1 - rhomboid family intramembrane serine protease - Candidatus Methanoperedens nitroreducens - 6 TMS

9.B.104.1.9  GlpG-like rhomboid protease (C-terminal) with an N-terminal Zinc finger AN1-like domain, of 321 aas with 6 - 8 TMSs.
Example: Rhomboid protease of Lokiarchaeum sp.
Protein: KKK43177 - KKK43177.1 AN1-like Zinc finger - Lokiarchaeum sp. GC14_75 - 7 TMS

9.B.104.1.10  Rhomboid family intramembrane serine proteaseof 241 aas and 6 TMSs.
Example: Rhomboid protease of Mucilaginibacter kameinonensis
Protein: WP_112570700.1 - rhomboid family intramembrane serine protease - Mucilaginibacter kameinonensis - 6 TMS

9.B.104.1.11  Putative rhomboid protease of 858 aas and 6 C-terminal TMSs (Nakagawa et al. 2005).
Example: Rhomboid protease of Cynoglossus semilaevis
Substrates: protein
Protein: XP_008327455.1 - inactive rhomboid protein 1 - Cynoglossus semilaevis - 7 TMS

9.B.104.1.12  Uncharacterized inactive rhomboid protein 1-like isoform X. The last TMSs may be distantly related to the 9.B.306 CaBP family members which are thought to bind calcium ions.
Example: UP of Sinocyclocheilus grahami
Protein: XP_016126047.1 - PREDICTED: inactive rhomboid protein 1-like isoform X1 - Sinocyclocheilus grahami - 7 TMS

9.B.104.2.1  Rhomboid protease (355 aas; 7TMSs)
Example: Rhomboid of Drosophila melanogaster (P20350) [Animals]
Protein: rho (P20350) - Protein rhomboid - Drosophila melanogaster (Fruit fly) - 7 TMS - Golgi apparatus membrane / Multi-pass membrane protein
PMIDs: 2110920, 10731132, 12537572, 11672525, 21439629
Pfam: PF01694

9.B.104.3.1  Rhomboid family protein
Example: Rhomboid protein of Prochlorococcus marinus [Cyanobacteria]
Protein: Q7V865 - Rhomboid family - Prochlorococcus marinus (strain MIT 9313) - 6 TMS

9.B.104.3.2  Rhomboid family protein
Example: Rhomboid protein of Bacteriodes fragilis [Bacteroidetes]
Protein: Q64XM9 - Putative uncharacterized protein - Bacteroides fragilis (strain YCH46) - 6 TMS

9.B.104.3.3  Rhomboid family protein
Example: Rhomboid protein of Corynebacterium glutamicum [Actinobacteria]
Protein: A4QGR2 - Putative uncharacterized protein - Corynebacterium glutamicum (strain R) - 6 TMS

9.B.104.3.4  Rhomboid protease of 233 aas
Example: Protease of Bdellovibrio exovorus
Protein: m4vtx6 - Pseudobdellovibrio exovorus

9.B.104.4.1  The rhomboid-related protein 4, RHBDL4 (Fleig et al. 2012).
Example: RHBDL4 of Homo sapiens (Q8TEB9) [Animals]
Protein: RHBDD1 (Q8TEB9) - Rhomboid-related protein 4 - Homo sapiens (Human) - 4 TMS - Membrane / Multi-pass membrane protein
Structures: 5EPP

9.B.104.4.2  RHOMBOID-like protein 13 of 269 aas and 7 TMSs
Example: Rhomboid protein of Hevea brasiliensis
Protein: XP_021650150.1 - RHOMBOID-like protein 13 - Hevea brasiliensis - 7 TMS

9.B.104.4.3  Rhomboid-like protein 15, isoform X2of 407 aas and 6 N-terminal TMSs.
Example: Rhomboid protein of Raphanus sativus
Protein: XP_018485881.1 - PREDICTED: rhomboid-like protein 15 isoform X2 - Raphanus sativus - 6 TMS

9.B.104.4.4  Rhomboid domain-containing protein 2, RHBDD2, of 364 aas and 5 or 6 TMSs.
Example: RHBDD2 of Homo sapiens
Substrates: protein
Protein: RHBDD2 (Q6NTF9) - Rhomboid domain-containing protein 2 - Homo sapiens (Human) - 5 TMS - Golgi apparatus / Multi-pass membrane protein

9.B.104.5.1  Putative rhomboid protein
Example: Rhomboid of Rhodopirellula baltica [Planctomycetes]
Protein: Q7UL82 - Putative uncharacterized protein - Rhodopirellula baltica (strain SH1) - 6 TMS

9.B.104.5.2  Rhombosortase of 275 aas and 6 TM
Example: Rhomboid of Roseimaritima ulvae
Protein: WP_084427815.1 - rhombosortase - Roseimaritima ulvae - 6 TMS

9.B.104.5.3  Rhombosortase of 197 aas and 6 TM
Example: Rhombosortase of Candidatus Thiodiazotropha endolucinida
Protein: WP_083220852.1 - rhombosortase - Candidatus Thiodiazotropha endolucinida - 6 TMS

9.B.104.6.1  7 TMS rhomboid family protein; shows sequence similarity to members of the MFS. Also homologous to the DUF1751 family.
Example: 7 TMS rhomboid family protein of Myxococcus xanthus [δ-Proteobacteria]
Protein: MXAN_RS28510 (Q1D006) - Putative uncharacterized protein - Myxococcus xanthus (strain DK 1622) - 7 TMS

9.B.104.6.2  Rhomboid family proteinof 275 aas and 5 - 6 TMSs.
Example: Rhomboid of Labilithrix luteola
Protein: AKU94412 - AKU94412.1 Rhomboid family protein - Labilithrix luteola - 5 TMS

9.B.104.6.3  Rhomboid family intramembrane serine proteaseof 245 aas and 6 TM
Example: Rhomboid of Vulgatibacter incomptus
Protein: WP_050725791.1 - rhomboid family intramembrane serine protease - Vulgatibacter incomptus - 6 TMS

9.B.104.7.1  Rhomboid protease
Example: Rhomboid protease of Lactobacillus rhamnosus [Firmicutes]
Protein: G7V388 - Rhomboid family protein - Lactobacillus rhamnosus ATCC 8530 - 6 TMS